Relations of Homo sapiens EGR2 in Comparative Toxicogenomics Database, through Pathway Commons
Pathway Commons computed the links between genes from records about chemicals. Many just mean that two genes share a chemical or a treatment in the cited papers.

EGR2 has its expression controlled by ESR2 [PMID 20404318]; NOG [PMID 27188386]; NR1I2 [PMID 21127053].
EGR2 is affected by (-)-demecolcine [PMID 23649840]; (E)-ascladiol [PMID 27913847]; 1-chloro-2,4-dinitrobenzene [PMID 17374397]; 17beta-estradiol [PMID 20404318, 20660070, 20823114]; 2,3,7,8-tetrachlorodibenzodioxine [PMID 16962184, 19770486, 20106945, 21296121, 21570461, 22298810 and 3 more]; 4-(ethoxymethylene)-2-phenyloxazol-5-one [PMID 17374397]; 5-azacytidine [PMID 20823114]; 8-Br-cAMP [PMID 20147733, 22079614]; Arsenic [PMID 25304211]; Arsenic Trioxide [PMID 19128835, 19350554]; Copper [PMID 24403277]; Delta(9)-tetrahydrocannabinol [PMID 29691375]; N(alpha)-methyl-L-tryptophan [PMID 31054353]; N-Nitrosopyrrolidine [PMID 32234424]; N-acetyl-L-cysteine [PMID 19350554]; Silver [PMID 26014281, 26551752, 27131904]; Zinc deficiency [PMID 18593933]; aflatoxin B1 [PMID 20106945, 21632981, 21641981, 22100608, 32234424]; aldehyde [PMID 25014914]; all-trans-retinoic acid [PMID 21934132, 23724009, 33167477]; amiodarone [PMID 19774075]; aristolochic acid A [PMID 33212167]; azathioprine [PMID 22623647]; bathocuproine disulfonic acid [PMID 15477007]; bazedoxifene [PMID 19914376].
EGR2 is affected by benzene [PMID 19162166]; benzo[a]pyrene [PMID 20106945, 21632981, 21871943, 22228805, 27901495, 32234424]; beryllium sulfate [PMID 16314022]; bis(2-ethylhexyl) phthalate [PMID 31163220]; bucladesine [PMID 20823114]; butanal [PMID 26079696]; cadmium atom [PMID 21694771, 35301059]; cisplatin [PMID 27392435]; copper(II) sulfate [PMID 19549813]; crocidolite asbestos [PMID 18687144, 29279043]; cycloheximide [PMID 19350554]; cyclosporin A [PMID 20106945, 21632981, 21865292, 25562108]; dexamethasone [PMID 21041162, 22733784, 25047013]; dieldrin [PMID 31068361]; dorsomorphin [PMID 27188386]; doxorubicin [PMID 29803840]; ethyl methanesulfonate [PMID 23649840]; eugenol [PMID 17374397]; formaldehyde [PMID 17938736, 18499655, 28937961]; hydrogen peroxide [PMID 20044591]; ionomycin [PMID 15477007, 25613284]; medroxyprogesterone acetate [PMID 20823114]; methylisothiazolinone [PMID 31629900]; methylmercury chloride [PMID 28001369, 31378766]; ozone [PMID 35430440].
EGR2 is affected by p-chloromercuribenzoic acid [PMID 27188386]; paracetamol [PMID 29067470, 33387578]; pentanal [PMID 26079696]; phorbol 13-acetate 12-myristate [PMID 15477007, 25613284, 31068361]; polychlorobiphenyl [PMID 21334430]; progesterone [PMID 20660070]; propanal [PMID 26079696]; pyrrolidine dithiocarbamate [PMID 15477007]; quercetin [PMID 21632981]; quercitrin [PMID 25193878]; rifampicin [PMID 21127053]; silicon dioxide [PMID 23806026, 25895662]; sodium arsenite [PMID 29301061]; sunitinib [PMID 31533062]; temozolomide [PMID 31758290]; tributylstannane [PMID 28011154]; trichostatin A [PMID 24935251, 28542535]; urethane [PMID 28818685]; valproic acid [PMID 15799026, 23179753, 24383497, 24935251, 25979313, 28001369 and 2 more]; zoledronic acid [PMID 20977926].
EGR2 is in a complex with H3-3A; H3-3B.